3-hydroxyacyl-[acyl-carrier-protein] dehydratase (3-hydroxy-3-methylglutaryl-CoA transporter, ?, UniProt Z0Z000)

Organism: not recorded

Function:
3-hydroxy-3-methylglutaryl-CoA transporter is a predicted transporter localized to the mitochondria inner membrane that is theorized to import 3-hydroxy-3-methylglutaryl-CoA into the mitochondrial matrix from the cytosol.

Reactions catalysed:
(3R)-3-Hydroxyacyl-[acyl-carrier protein]  =>  trans-2-enoyl-[acyl-carrier protein] + Water